# C2b-C2c:*-X:C2b+X-C2b+X
KEGG reaction class RC01398 (atom-type changes at the reaction centre, the different atoms and the matched atoms)

[Substrate-product pairs]
Trichloroethene / cis-1,2-Dichloroethene
Trichloroethene / trans-1,2-Dichloroethene

[Reactions]
Trichloroethene + 2 H+ <=> cis-1,2-Dichloroethene + Hydrochloric acid (R05501)
Trichloroethene + 2 H+ <=> trans-1,2-Dichloroethene + Hydrochloric acid (R05500)
